Il22ra1 (MGI:MGI:2663588)
Organism: Mus musculus
Type: Gene Ontology causal activity model

Annotated activities:
- Il22ra1 has interleukin-20 binding; input Il20 [PMID 21844204]
- Il22ra1 acts causally upstream of or within defense response to Gram-negative bacterium [PMID 22801499]